C10orf55
Organism: Homo sapiens
Identifier: Q5SWW7

Regulation collected from pathway and interaction resources:
- AR (Androgen receptor) regulates transcription of C10orf55 [HTRIdb; PMID 20610535]
- Binding partners, no direction known: PLEKHB1 [HuRI, IntAct; PMID 32296183]

Intercellular roles and location: intracellular